A compound

[Reactions]
ent-Copalyl diphosphate <=> this compound + Diphosphate (R11850, EC 4.2.3.185)

Name of this compound: ent-Atiserene
KEGG compound C21711
